Causal activity model. Organism: Danio rerio.

1. activity of pou5f3 [mutant phenotype: PMID 36306352]
   is causally upstream of or within fin regeneration [mutant phenotype: PMID 36306352]

2. activity of dspb [genetic interaction: PMID 36306352]
   is causally upstream of or within fin regeneration [genetic interaction: PMID 36306352]

3. activity of dspa [genetic interaction: PMID 36306352]
   is causally upstream of or within fin regeneration [genetic interaction: PMID 36306352]

Gene products: dspa, dspb, pou5f3

Model: fin regeneration enabled by pou5f3 dspa dspb (D. rerio)